Pathway figure: 5-aminolaevulinic acid (5-ALA) accumulates in GIST-T1 cells and photodynamic diagnosis using 5-ALA identifies gastrointestinal stromal tumors (GISTs) in xenograft tumor models
Paper: 5-aminolaevulinic acid (5-ALA) accumulates in GIST-T1 cells and photodynamic diagnosis using 5-ALA identifies gastrointestinal stromal tumors (GISTs) in xenograft tumor models. Makiko Sasaki, et al. PLoS One. 2021;16(4):e0249650. PMC8026038, F1
Possible Homo sapiens genes, matched automatically to the figure's text: TNFSF14

Caption: 5-ALA is a metabolic precursor of heme in the heme synthesis pathway and is further metabolized into PpIX. PpIX emits red fluorescence (600–740 nm) when excited with blue-violet light (375–445 nm).
